Swimming behavior enabled by nos2b Drer
Organism: Danio rerio
Type: Gene Ontology causal activity model
Gene products: nos2b

Activities:
1. activity of nos2b [mutant phenotype: PMID 33200539]
   is causally upstream of or within swimming behavior [mutant phenotype: PMID 33200539]